A drug

## Properties
  Formula: C30H31NO3. CH4SO3
  Exact mass: 549.2185
  Mol weight: 549.68

## Efficacy
  Antineoplastic, Selective estrogen receptor modulator (SERM)

## Targets
  NR3A (ESR)

## Pathways of the targets
  Estrogen signaling pathway (hsa04915)

## Class
  Antineoplastic
  DG01585  Estrogen receptor antagonist
  DG01620  Tamoxifene-type antineoplastic
  Hormonal agent
  DG01619  Estrogen receptor antagonist/modulator

Name of this drug: Trioxifene mesylate (USAN)
KEGG drug D06245

## Classification
  Drug groups > Antineoplastic > DG01585  Estrogen receptor antagonist > DG01620  Tamoxifene-type antineoplastic
  Drug groups > Hormonal agent > DG01619  Estrogen receptor antagonist/modulator
  Target-based classification of drugs > Nuclear receptors > Estrogen like receptors > Estrogen receptor > NR3A (ESR)

## Cross-references
  CAS: 68307-81-3
  PubChem: 47207903
  LigandBox: D06245
  J-GLOBAL: J599.565E
